Curated chemical-gene interactions, Comparative Toxicogenomics Database
Organism: Cyprinus carpio

The compound results in increased activity of protein:
- ESR1 (PMID 24689804)

Compound: 4-tert-octylphenol (MeSH C105260)
